Organism: Homo sapiens

Steps in order:

(1) UDP-N-acetyl-alpha-D-glucosamine + H2O → N-acetyl-D-mannosamine + UDP + H+
Equation: H2O + UDP-N-acetyl-alpha-D-glucosamine => H+ + UDP + N-acetyl-D-mannosamine
Takes place in: cytosol
Catalysed by: bifunctional UDP-N-acetylglucosamine 2-epimerase/N-acetylmannosamine kinase (GNE) [cytoplasm] (EC 3.2.1.-)
Leads to: step 2

(2) N-acetyl-D-mannosamine + ATP → N-acetyl-D-mannosamine-6-phosphate + ADP + H+
Equation: ATP + N-acetyl-D-mannosamine => ADP + H+ + N-acetyl-D-mannosamine-6-phosphate
Takes place in: cytosol
Catalysed by: bifunctional UDP-N-acetylglucosamine 2-epimerase/N-acetylmannosamine kinase (GNE) [cytoplasm] (EC 2.7.1.60)
Leads to: step 3

(3) N-acetyl-D-mannosamine-6-phosphate + phosphoenolpyruvate + H2O → N-acetyl-beta-neuraminate-9-phosphate + phosphate
Recombinant human enzyme containing a hexahistidine tag and Myc peptide epitope was expressed in Escherichia coli, purified and assayed for activity. Recombinant enzyme was also expressed in Sf9 insect cells and activity was assayed in cell lysates. Additionally, recombinant human enzyme was shown to complement a sialic acid synthase negative org-6044 mutant (PMID 10749855). The recombinant human enzyme expressed in insect cells was shown to use either N-acetyl-D-mannosamine-6-phosphate to produce n-acetyl-neuraminate-9p, or alpha-D-mannose-6-phosphate to produce cpd-10734. However it showed higher activity toward formatin of n-acetyl-neuraminate-9p (PMID 10749855). The mechanism of this condensation reaction remains to be completely elucidated, although possible mechanisms have been considered that involve either C-O, or P-O bond cleavage (reviewed in (PMID 15888312)).
Equation: H2O + N-acetyl-D-mannosamine-6-phosphate + phosphoenolpyruvate => N-acetyl-beta-neuraminate-9-phosphate + phosphate
Takes place in: cytosol
Catalysed by: Sialic acid synthase (NANS) [cytoplasm] (EC 2.5.1.57)
Where:
  N-acetyl-beta-neuraminate-9-phosphate = N-acetylneuraminic acid 9-phosphate
References, PMID: 10749855
Leads to: step 4

(4) N-acetyl-beta-neuraminate-9-phosphate + H2O → N-acetyl-beta-neuraminate + phosphate
In addition to n-acetyl-neuraminate-9p the enzyme dephosphorylated a variety of other compounds, but with a catalytic efficiency 200 to 10,000-fold lower. The activity was dependent upon Mg2+ and inhibited by Ca2+ in a manner competitive with Mg2+ (PMID 16237198).
Equation: N-acetyl-beta-neuraminate-9-phosphate + H2O => phosphate + N-acetyl-beta-neuraminate
Takes place in: cytosol
Catalysed by: N-acylneuraminate-9-phosphatase (NANP) with cofactor Mg2+; inhibited by vanadate; inhibited by Ca2+; inhibited by N-acetylneuraminate (EC 3.1.3.29)
Where:
  N-acetylneuraminate: any of N-acetyl-beta-neuraminate
References, PMID: 16237198
Leads to: step 5

(5) N-acetyl-beta-neuraminate + CTP → CMP-N-acetyl-beta-neuraminate + diphosphate
Equation: CTP + N-acetyl-beta-neuraminate => diphosphate + CMP-N-acetyl-beta-neuraminate
Takes place in: cytosol
Catalysed by: N-acylneuraminate cytidylyltransferase (CMAS) (EC 2.7.7.43)

Participating genes (4): CMAS, GNE, NANP, NANS

Pathway: CMP-N-acetylneuraminate biosynthesis I (eukaryotes)
HumanCyc (Pathway Commons 12) PWY-6138

General Background Sialic acids are a family of polyhydroxylated α-keto acids that contain nine carbon atoms. Most sialic acids are derivatives of N-acetylneuraminate, or cpd-10734 (KDN). N-acetylneuraminate is the most common sialic acid in humans (this pathway). Their core structures can be modified at the hydroxyl groups, lactonized, or hydroxylated at the acetamido group, generating many derivatives. cpd-262 is a derivative of CMP-N-acetyl-beta-neuraminate (see pathway pwy-6144). Reviewed in (PMID 15888312, 16897172). Sialic acids are usually the terminal sugar residue in the glycan chains of human glycoconjugates (mostly glycoproteins and glycolipids, but also proteoglycans and glycosylphosphatidylinositol anchors). They function in mediating cellular recognition and adhesion events for many important processes such as development, the immune and inflammatory responses, and oncogenesis. About This Pathway N-acetylneuraminate biosynthesis begins with the conversion of UDP-N-acetyl-alpha-D-glucosamine to n-acetyl-d-mannosamine. This reaction involves both an inversion of stereochemistry at C-2 of the sugar moiety and hydrolysis of the glycosidic phosphate bond. n-acetyl-d-mannosamine is then phosphorylated to its 6-phosphate derivative. Condensation with phosphoenolpyruvate then forms n-acetyl-neuraminate-9p, a distinctive biosynthetic step. After dephosphorylation to N-acetylneuraminate, CTP is used to generate the activated form of sialic acid, CMP-N-acetyl-beta-neuraminate. This step is in contrast to activation of other monosaccharides, the activated forms of which use uridine or guanine dinucleotides. The CMP-activated form is the sialic acid donor for glycoconjugates. Reviewed in (PMID 15888312, 16897172). N-acetylneuraminate is biosynthesized in the cytosol. However, its CMP derivative, CMP-N-acetyl-beta-neuraminate, is formed in the nucleus, enters the cytosol and is then transported into the golgi apparatus by a golgi CMP-sialic acid transporter (PMID 18713811, 16923816, 8755516). In the golgi lumen CMP-N-acetyl-beta-neuraminate serves as a sialic acid donor for sialyltransferases in the formation of glycoconjugates. For examples of sialyltransferases see EC 2.4.99.1 through EC 2.4.99.11. CMP-N-acetyl-beta-neuraminate can also be hydroxylated to cpd-262 by the cplx-7746 and transferred to glycoconjugates (as shown in the pathway link). Reviewed in (PMID 15888312, 16897172) and (PMID 18568399). The first two reactions are catalyzed by a bifunctinal enzyme that catalyzes the rate-limiting steps in sialic acid biosynthesis. The supply of N-acetylneuraminate is regulated through feedback inhibition by CMP-N-acetyl-beta-neuraminate (PMID 9305887). Reviewed in (PMID 15888312, 16897172) and (PMID 18568399).
References, PMID: 16897172, 15888312, 17448495